Biosynthesis of penitrem A, penitrem B, penitrem D, penitrem E and 1 more in Penicillium crustosum

Organism: Penicillium crustosum (NCBI taxon 36656)
Biosynthetic class: terpene
Locus: KC963408.1, positions 1-66022. Evidence linking the locus to the compound: Knock-out studies
Annotation: completeness unknown, quality questionable, entry retired (validation failed).

Compounds
penitrem A: C37H44ClNO6, 634.2000 Da; class Diterpenoid; SMILES O[C@]12[C@]34[C@](O3)([C@@H](O)[C@@H](C(C)=C)O[C@]4(CC[C@]1(C)[C@@]5(C)C6=C7[C@]([C@@]5(CC2)[H])(OC(C)(C)[C@@]8([C@@]9(O)C%10=C7C(N6)=CC(Cl)=C%10CC(=C)[C@]9(C8)[H])[H])[H])[H])[H]; bioactivity: antiproliferative; structure evidence: Mass spectrometry [doi:10.3390/toxins7082701]; database ids npatlas:NPA032633
penitrem B: C37H45NO5, 583.8000 Da; class Diterpenoid; SMILES CC(=C)[C@@H]1[C@@H]([C@@H]2[C@@]3(O2)[C@@H](O1)CC[C@]4([C@]3(CC[C@@H]5[C@@]4(C6=C7[C@H]5OC([C@H]8C[C@H]9[C@@H]8C1=C(CC9=C)C=CC(=C17)N6)(C)C)C)O)C)O; bioactivity: antiproliferative; structure evidence: Mass spectrometry [doi:10.3390/toxins7082701]; database ids npatlas:NPA003988
penitrem D: C37H45NO4, 567.8000 Da; class Diterpenoid; SMILES CC(=C)[C@@H]1[C@@H](C=C2[C@@H](O1)CC[C@]3([C@]2(CC[C@@H]4[C@@]3(C5=C6[C@H]4OC([C@H]7C[C@H]8[C@@H]7C9=C(CC8=C)C=CC(=C96)N5)(C)C)C)O)C)O; bioactivity: antiproliferative; structure evidence: Mass spectrometry [doi:10.3390/toxins7082701]; database ids npatlas:NPA018451
penitrem E: C37H45NO6, 599.8000 Da; SMILES CC(=C)[C@@H]1[C@@H]([C@@H]2[C@@]3(O2)[C@@H](O1)CC[C@]4([C@]3(CC[C@@H]5[C@@]4(C6=C7[C@H]5OC([C@H]8C[C@H]9[C@@]8(C1=C(CC9=C)C=CC(=C71)N6)O)(C)C)C)O)C)O; bioactivity: antiproliferative; structure evidence: Mass spectrometry [doi:10.3390/toxins7082701]; database ids npatlas:NPA017969
penitrem F : C37H44ClNO5, 618.2000 Da; SMILES CC(=C)[C@@H]1[C@@H]([C@@H]2[C@@]3(O2)[C@@H](O1)CC[C@]4([C@]3(CC[C@@H]5[C@@]4(C6=C7[C@H]5OC([C@H]8C[C@H]9[C@@H]8C1=C7C(=CC(=C1CC9=C)Cl)N6)(C)C)C)O)C)O; bioactivity: antiproliferative; structure evidence: Mass spectrometry [doi:10.3390/toxins7082701]; database ids npatlas:NPA005947

Genes, in cluster order
PC-01 (AGZ20183.1; 3555 aa, + strand): non-ribosomal peptide synthetase. predicted role: biosynthetic; domain order Condensation_DCL - AMP-binding - PCP - Condensation_DCL - AMP-binding - PCP - Condensation_DCL - AMP-binding - PCP - Condensation_DCL
PC-02 (AGZ20184.1; 445 aa, + strand): hypothetical protein
PC-03 (AGZ20185.1; 743 aa, + strand): cell wall protein
PC-04 (AGZ20186.1; 492 aa, - strand): PWI superfamily mRNA-processing protein
PC-05 (AGZ20187.1; 497 aa, - strand): P450 monooxygenase. predicted role: biosynthetic, additional; domains p450
PC-06 (AGZ20204.1; 335 aa, + strand): negative transcriptional regulator A. predicted role: other
penP (AGZ20188.1; 517 aa, + strand): cytochrome P450 monooxygenase. predicted role: biosynthetic, additional; domains p450
penC (AGZ20189.1; 342 aa, - strand): prenyltransferase. predicted role: biosynthetic; domains fung_ggpps2
penB (AGZ20190.1; 243 aa, + strand): putative membrane protein
penM (AGZ20191.1; 465 aa, + strand): FAD-dependent monooxygenase. predicted role: other
penQ (AGZ20192.1; 510 aa, - strand): cytochrome P450 monooxygenase. predicted role: biosynthetic, additional; domains p450
penA (AGZ20193.1; 368 aa, + strand): putative membrane protein
penD (AGZ20194.1; 427 aa, - strand): aromatic prenyltransferase. predicted role: biosynthetic; domains dmat
PC-14 (AGZ20195.1; 577 aa, - strand): dimethylaniline monooxygenase. predicted role: other
PC-15 (AGZ20196.1; 271 aa, + strand): short chain dehydrogenase. predicted role: biosynthetic, additional
PC-16 (AGZ20197.1; 494 aa, + strand): hypothetical protein
PC-17 (AGZ20198.1; 543 aa, - strand): major facilitator superfamily efflux pump. predicted role: transport
penG (AGZ20182.1; 341 aa, + strand): geranyl-geranyl-pyrophosphate synthetase. predicted role: biosynthetic; domains fung_ggpps
penO (AGZ20199.1; 450 aa, - strand): FAD-binding oxidoreductase. predicted role: biosynthetic, additional
PC-20 (AGZ20200.1; 453 aa, + strand): cytochrome P450. predicted role: biosynthetic, additional; domains p450
PC-21 (AGZ20201.1; 510 aa, - strand): cytochrome P450. predicted role: biosynthetic, additional; domains p450
PC-22 (AGZ20202.1; 425 aa, + strand): aromatic prenyltransferase. predicted role: biosynthetic; domains dmat
PC-23 (AGZ20203.1; 204 aa, - strand): cytochrome P450. predicted role: biosynthetic, additional; domains p450
penG (A0A0E3D8P4.1)
penC (A0A0E3D8N1.1): Prenyltransferase
penM (A0A0E3D8L6.1): FAD-dependent monooxygenase
penD (A0A0E3D8N4.1): Indole diterpene prenyltransferase
penP (A0A0E3D8K9.1): Cytochrome P450
penO (A0A0E3D8N6.1): FAD-binding oxidoreductase
penB (A0A0E3D8M2.1): Integral membrane protein
penA (A0A0E3D8L0.1): Integral membrane protein
penQ (A0A0E3D8P8.1): Cytochrome P450

References: PMID 26213965, doi:10.3390/toxins7082701, doi:10.1039/c3md00198a